Organism: Homo sapiens
Category: Metabolite Pathway / Drug Action

Proteins:
Nuclear factor NF-kappa-B p105 subunit (NFKB1, P19838); Inositol 1,4,5-trisphosphate receptor type 1 (ITPR1, Q14643); Protein kinase C alpha type (PRKCA, P17252); Voltage-dependent P/Q-type calcium channel subunit alpha-1A (CACNA1A, O00555); Voltage-dependent L-type calcium channel subunit beta-1 (CACNB1, Q02641); Voltage-dependent calcium channel subunit alpha-2/delta-2 (CACNA2D2, Q9NY47); Histamine H1 receptor (HRH1, P35367); Phospholipase

Genes in the diagram:
PRKCB, GNAQ, PLCB1

Compounds and other labels in the diagram:
Antigen; Calcium; diacylglycerol; Histamine; Inhibition; Inositol 1,4,5-trisphosphate; Phosphatidylinositol 4,5-bisphosphate; Protein

Summary:
GSK-1004723 is an H1-antihistamine. H1-antihistamines interfere with the agonist action of histamine at the H1 receptor and are administered to attenuate inflammatory process in order to treat conditions such as allergic rhinitis, allergic conjunctivitis, and urticaria. H1-antihistamines act on H1 receptors in T-cells to inhibit the immune response, in blood vessels to constrict dilated blood vessels, and in smooth muscles of lungs and intestines to relax those muscles. H1-antihistamines interfere with the agonist action of histamine at the H1 receptor and are administered to attenuate inflammatory process in order to treat conditions such as allergic rhinitis, allergic conjunctivitis, and urticaria. Reducing the activity of the NF-κB immune response transcription factor through the phospholipase C and the phosphatidylinositol (PIP2) signalling pathways also decreases antigen presentation and the expression of pro-inflammatory cytokines, cell adhesion molecules, and chemotactic factors. Furthermore, lowering calcium ion concentration leads to increased mast cell stability which reduces further histamine release. First-generation antihistamines readily cross the blood-brain barrier and cause sedation and other adverse central nervous system (CNS) effects (e.g. nervousness and insomnia). Second-generation antihistamines are more selective for H1-receptors of the peripheral nervous system (PNS) and do not cross the blood-brain barrier. Consequently, these newer drugs elicit fewer adverse drug reactions.

References:
PMID 22035879, PMID 7913608, PMID 2174351, PMID 29126136, PMID 11118617, PMID 10760467, PMID 9628581, PMID 7945203, PMID 7852357, PMID 7500840, PMID 11176968, PMID 10049321, PMID 8898206, PMID 1385409, PMID 1309651, PMID 7916667, PMID 9880589, PMID 10766861

Pathway: GSK-1004723 H1-Antihistamine Immune Response Action Pathway (SMP0175139)